Reaction class: C1c-C6a:C1c+*-*+O6a:C2y+O1a-C1y+O6a; C2y-C1y:*-*:C1c+C1x+N2x-C6a+C1x+N1x; N2x-N1x:*-*:C2y+C8y-C1y+C8y
KEGG reaction class RC02846 (atom-type changes at the reaction centre, the different atoms and the matched atoms)

## Substrate-product pairs
* 7,8-Dihydroneopterin 3'-triphosphate / 6-Carboxy-5,6,7,8-tetrahydropterin

## Reactions
* 7,8-Dihydroneopterin 3'-triphosphate + H2O <=> 6-Carboxy-5,6,7,8-tetrahydropterin + Acetaldehyde + Triphosphate (R09959)

## Pathways
* Folate biosynthesis (rn00790)
* Metabolic pathways (rn01100)

## Orthologs
* 6-pyruvoyltetrahydropterin/6-carboxytetrahydropterin synthase [EC:4.2.3.12 4.1.2.50] (K01737)
